Pathway: peptidoglycan biosynthesis
Organism: Alkaliphilus oremlandii (strain OhILAs) (Clostridium oremlandii (strain OhILAs))

Class: Cell wall biogenesis

Member: Phospho-N-acetylmuramoyl-pentapeptide-transferase, gene mraY (Clos_1376), UniProt A8MH33, EC 2.7.8.13
  UDP-N-acetyl-alpha-D-muramoyl-L-alanyl-gamma-D-glutamyl-meso-2,6-diaminopimeloyl-D-alanyl-D-alanine + di-trans,octa-cis-undecaprenyl phosphate = di-trans,octa-cis-undecaprenyl diphospho-N-acetyl-alpha-D-muramoyl-L-alanyl-D-glutamyl-meso-2,6-diaminopimeloyl-D-alanyl-D-alanine + UMP [RHEA:28386]
  Cofactors: Mg(2+)
  Location: Cell membrane; Multi-pass membrane protein
  Evidence for the pathway: by sequence model
Member: UDP-N-acetylenolpyruvoylglucosamine reductase, gene murB (Clos_0573), UniProt A8MLW8, EC 1.3.1.98
  UDP-N-acetyl-alpha-D-muramate + NADP(+) = UDP-N-acetyl-3-O-(1-carboxyvinyl)-alpha-D-glucosamine + NADPH + H(+) [RHEA:12248]
  Cofactors: FAD
  Location: Cytoplasm
  Function: Cell wall formation.
  Evidence for the pathway: by sequence model
Member: UDP-N-acetylmuramate--L-alanine ligase, gene murC (Clos_2649), UniProt A8MK48, EC 6.3.2.8
  UDP-N-acetyl-alpha-D-muramate + L-alanine + ATP = UDP-N-acetyl-alpha-D-muramoyl-L-alanine + ADP + phosphate + H(+) [RHEA:23372]
  Location: Cytoplasm
  Evidence for the pathway: by sequence model
Member: UDP-N-acetylmuramoylalanine--D-glutamate ligase, gene murD (Clos_1377), UniProt A8MH34, EC 6.3.2.9
  UDP-N-acetyl-alpha-D-muramoyl-L-alanine + D-glutamate + ATP = UDP-N-acetyl-alpha-D-muramoyl-L-alanyl-D-glutamate + ADP + phosphate + H(+) [RHEA:16429]
  Location: Cytoplasm
  Evidence for the pathway: by sequence model
Member: UDP-N-acetylmuramoyl-L-alanyl-D-glutamate--2,6-diaminopimelate ligase, gene murE (Clos_1374), UniProt A8MH31, EC 6.3.2.13
  UDP-N-acetyl-alpha-D-muramoyl-L-alanyl-D-glutamate + meso-2,6-diaminopimelate + ATP = UDP-N-acetyl-alpha-D-muramoyl-L-alanyl-gamma-D-glutamyl-meso-2,6-diaminopimelate + ADP + phosphate + H(+) [RHEA:23676]
  Cofactors: Mg(2+)
  Location: Cytoplasm
  Function: Catalyzes the addition of meso-diaminopimelic acid to the nucleotide precursor UDP-N-acetylmuramoyl-L-alanyl-D-glutamate (UMAG) in the biosynthesis of bacterial cell-wall peptidoglycan.
  Evidence for the pathway: by sequence model
Member: UDP-N-acetylglucosamine--N-acetylmuramyl-(pentapeptide) pyrophosphoryl-undecaprenol N-acetylglucosamine transferase, gene murG (Clos_1379), UniProt A8MH36, EC 2.4.1.227
  di-trans,octa-cis-undecaprenyl diphospho-N-acetyl-alpha-D-muramoyl-L-alanyl-D-glutamyl-meso-2,6-diaminopimeloyl-D-alanyl-D-alanine + UDP-N-acetyl-alpha-D-glucosamine = di-trans,octa-cis-undecaprenyl diphospho-[N-acetyl-alpha-D-glucosaminyl-(1->4)]-N-acetyl-alpha-D-muramoyl-L-alanyl-D-glutamyl-meso-2,6-diaminopimeloyl-D-alanyl-D-alanine + UDP + H(+) [RHEA:31227]
  Location: Cell membrane; Peripheral membrane protein; Cytoplasmic side
  Evidence for the pathway: by sequence model
